A KEGG ortholog group

Pathways:
Autophagy - yeast (map04138)

This ortholog is autophagy-related protein 17.
KEGG ortholog K08329
Symbol: ATG17

Genes in model organisms:
Saccharomyces cerevisiae (budding yeast): ATG17
Schizosaccharomyces pombe (fission yeast): atg17
